Possible Homo sapiens genes, matched automatically to the figure's text: HGF, IGF1R, EGFR, PTEN

Caption: The mechanism of acquired resistance to epidermal growth factor receptor tyrosine kinase inhibitors (EGFR-TKIs). The secondary T790M mutation of EGFR leads to a decrease in the affinity to EGFR-TKIs. MET or insulin growth factor receptor (IGFR) activation induces the activation of phosphoinositide 3-kinase (PI3K)/Akt pathway independent of EGFR activation. HGF: hepatocyte growth factor; PTEN: phosphatase and tensin homolog; IGF: insulin growth factor. This figure is reprinted from the article by Nakata A and Gotoh N.
Paper: Molecular Basis of Drug Resistance: Epidermal Growth Factor Receptor Tyrosine Kinase Inhibitors and Anaplastic Lymphoma Kinase Inhibitors. Sei-Hoon Yang. Tuberc Respir Dis (Seoul). 2013 Nov;75(5):188-198. PMC3861374, F4
Pathway figure: Mechanism of acquired resistance to epidermal growth factor receptor tyrosine kinase inhibitors (EGFR-TKIs)
